L-arginine degradation via AST pathway in Enterobacter sp. (strain 638)

Class: Amino-acid degradation

Sub-pathway: L-glutamate and succinate from L-arginine
Step 1 of 5: Arginine N-succinyltransferase, gene astA (Ent638_1697), UniProt A4W9J6, EC 2.3.1.109
  succinyl-CoA + L-arginine = N(2)-succinyl-L-arginine + CoA + H(+) [RHEA:15185]
  Function: Catalyzes the transfer of succinyl-CoA to arginine to produce N(2)-succinylarginine.
  Evidence for the pathway: by sequence model
Step 2 of 5: N-succinylarginine dihydrolase, gene astB (Ent638_1699), UniProt A4W9J8, EC 3.5.3.23
  N(2)-succinyl-L-arginine + 2 H2O + 2 H(+) = N(2)-succinyl-L-ornithine + 2 NH4(+) + CO2 [RHEA:19533]
  Function: Catalyzes the hydrolysis of N(2)-succinylarginine into N(2)-succinylornithine, ammonia and CO(2).
  Evidence for the pathway: by sequence model
Step 4 of 5: N-succinylglutamate 5-semialdehyde dehydrogenase, gene astD (Ent638_1698), UniProt A4W9J7, EC 1.2.1.71
  N-succinyl-L-glutamate 5-semialdehyde + NAD(+) + H2O = N-succinyl-L-glutamate + NADH + 2 H(+) [RHEA:10812]
  Function: Catalyzes the NAD-dependent reduction of succinylglutamate semialdehyde into succinylglutamate.
  Evidence for the pathway: by sequence model
